ethylcholine aziridinium
Rattus norvegicus, Comparative Toxicogenomics Database, MeSH C044894

Ethylcholine aziridinium results in increased expression of protein:
- Chrm2, Chrm3 (PMID 10733153)
- Ngfr (PMID 15680337)

Ethylcholine aziridinium results in increased expression of mRNA:
- Chrm2, Chrm3 (PMID 10733153)

Ethylcholine aziridinium results in decreased expression of protein:
- Ache (PMID 27871887)

Interactions in context:
- Glycosaminoglycans inhibits the reaction [ethylcholine aziridinium results in increased expression of NGFR protein] (PMID 15680337)
